Curated chemical-gene interactions, Comparative Toxicogenomics Database (part 44 of 110)
Organism: Homo sapiens

- [NOG protein co-treated with entinostat co-treated with the compound co-treated with 4-(5-benzo(1,3)dioxol-5-yl-4-pyridin-2-yl-1H-imidazol-2-yl)benzamide] results in decreased expression of IFT57 mRNA (PMID 27188386)
- [NOG protein co-treated with mercuric bromide co-treated with the compound co-treated with 4-(5-benzo(1,3)dioxol-5-yl-4-pyridin-2-yl-1H-imidazol-2-yl)benzamide] results in decreased expression of IFT57 mRNA (PMID 27188386)
- [NOG protein co-treated with Phenylmercuric Acetate co-treated with the compound co-treated with 4-(5-benzo(1,3)dioxol-5-yl-4-pyridin-2-yl-1H-imidazol-2-yl)benzamide] results in decreased expression of IFT57 mRNA (PMID 27188386)
- [NOG protein co-treated with Valproic Acid co-treated with the compound co-treated with 4-(5-benzo(1,3)dioxol-5-yl-4-pyridin-2-yl-1H-imidazol-2-yl)benzamide] results in decreased expression of IFT57 mRNA (PMID 27188386)
- [NOG protein co-treated with p-Chloromercuribenzoic Acid co-treated with the compound co-treated with 4-(5-benzo(1,3)dioxol-5-yl-4-pyridin-2-yl-1H-imidazol-2-yl)benzamide] results in decreased expression of IFT70A mRNA (PMID 27188386)
- [NOG protein co-treated with trichostatin A co-treated with the compound co-treated with 4-(5-benzo(1,3)dioxol-5-yl-4-pyridin-2-yl-1H-imidazol-2-yl)benzamide] results in decreased expression of IFT74 mRNA (PMID 27188386)
- [NOG protein co-treated with Valproic Acid co-treated with the compound co-treated with 4-(5-benzo(1,3)dioxol-5-yl-4-pyridin-2-yl-1H-imidazol-2-yl)benzamide] results in decreased expression of IFT74 mRNA (PMID 27188386)
- [NOG protein co-treated with Panobinostat co-treated with the compound co-treated with 4-(5-benzo(1,3)dioxol-5-yl-4-pyridin-2-yl-1H-imidazol-2-yl)benzamide] results in increased expression of IGDCC3 mRNA (PMID 27188386)
- [NOG protein co-treated with p-Chloromercuribenzoic Acid co-treated with the compound co-treated with 4-(5-benzo(1,3)dioxol-5-yl-4-pyridin-2-yl-1H-imidazol-2-yl)benzamide] results in decreased expression of IGDCC3 mRNA (PMID 27188386)
- [NOG protein co-treated with trichostatin A co-treated with the compound co-treated with 4-(5-benzo(1,3)dioxol-5-yl-4-pyridin-2-yl-1H-imidazol-2-yl)benzamide] results in increased expression of IGDCC3 mRNA (PMID 27188386)
- [NOG protein co-treated with trichostatin A co-treated with the compound co-treated with 4-(5-benzo(1,3)dioxol-5-yl-4-pyridin-2-yl-1H-imidazol-2-yl)benzamide] results in decreased expression of IGDCC4 mRNA (PMID 27188386)
- [NOG protein co-treated with Valproic Acid co-treated with the compound co-treated with 4-(5-benzo(1,3)dioxol-5-yl-4-pyridin-2-yl-1H-imidazol-2-yl)benzamide] results in decreased expression of IGDCC4 mRNA (PMID 27188386)
- [NOG protein co-treated with methylmercuric chloride co-treated with the compound co-treated with 4-(5-benzo(1,3)dioxol-5-yl-4-pyridin-2-yl-1H-imidazol-2-yl)benzamide] results in increased expression of IGF1R mRNA (PMID 27188386)
- [NOG protein co-treated with Valproic Acid co-treated with the compound co-treated with 4-(5-benzo(1,3)dioxol-5-yl-4-pyridin-2-yl-1H-imidazol-2-yl)benzamide] results in increased expression of IGF1R mRNA (PMID 27188386)
- [NOG protein co-treated with entinostat co-treated with the compound co-treated with 4-(5-benzo(1,3)dioxol-5-yl-4-pyridin-2-yl-1H-imidazol-2-yl)benzamide] results in increased expression of IGF2BP1 mRNA (PMID 27188386)
- [NOG protein co-treated with trichostatin A co-treated with the compound co-treated with 4-(5-benzo(1,3)dioxol-5-yl-4-pyridin-2-yl-1H-imidazol-2-yl)benzamide] results in decreased expression of IGF2BP3 mRNA (PMID 27188386)
- [NOG protein co-treated with Vorinostat co-treated with the compound co-treated with 4-(5-benzo(1,3)dioxol-5-yl-4-pyridin-2-yl-1H-imidazol-2-yl)benzamide] results in decreased expression of IGF2BP3 mRNA (PMID 27188386)
- [NOG protein co-treated with Phenylmercuric Acetate co-treated with the compound co-treated with 4-(5-benzo(1,3)dioxol-5-yl-4-pyridin-2-yl-1H-imidazol-2-yl)benzamide] results in increased expression of IGF2R mRNA (PMID 27188386)
- [NOG protein co-treated with Valproic Acid co-treated with the compound co-treated with 4-(5-benzo(1,3)dioxol-5-yl-4-pyridin-2-yl-1H-imidazol-2-yl)benzamide] results in increased expression of IGFBP2 mRNA (PMID 27188386)
- [NOG protein co-treated with entinostat co-treated with the compound co-treated with 4-(5-benzo(1,3)dioxol-5-yl-4-pyridin-2-yl-1H-imidazol-2-yl)benzamide] results in decreased expression of IGFBP3 mRNA (PMID 27188386)
- [NOG protein co-treated with mercuric bromide co-treated with the compound co-treated with 4-(5-benzo(1,3)dioxol-5-yl-4-pyridin-2-yl-1H-imidazol-2-yl)benzamide] results in decreased expression of IGFBP3 mRNA (PMID 27188386)
- [NOG protein co-treated with p-Chloromercuribenzoic Acid co-treated with the compound co-treated with 4-(5-benzo(1,3)dioxol-5-yl-4-pyridin-2-yl-1H-imidazol-2-yl)benzamide] results in decreased expression of IGFBP3 mRNA (PMID 27188386)
- [NOG protein co-treated with entinostat co-treated with the compound co-treated with 4-(5-benzo(1,3)dioxol-5-yl-4-pyridin-2-yl-1H-imidazol-2-yl)benzamide] results in decreased expression of IGFBP5 mRNA (PMID 27188386)
- [NOG protein co-treated with p-Chloromercuribenzoic Acid co-treated with the compound co-treated with 4-(5-benzo(1,3)dioxol-5-yl-4-pyridin-2-yl-1H-imidazol-2-yl)benzamide] results in decreased expression of IGFBP5 mRNA (PMID 27188386)
- [NOG protein co-treated with trichostatin A co-treated with the compound co-treated with 4-(5-benzo(1,3)dioxol-5-yl-4-pyridin-2-yl-1H-imidazol-2-yl)benzamide] results in decreased expression of IGFBP5 mRNA (PMID 27188386)
- [NOG protein co-treated with mercuric bromide co-treated with the compound co-treated with 4-(5-benzo(1,3)dioxol-5-yl-4-pyridin-2-yl-1H-imidazol-2-yl)benzamide] results in increased expression of IGFBP6 mRNA (PMID 27188386)
- [NOG protein co-treated with Phenylmercuric Acetate co-treated with the compound co-treated with 4-(5-benzo(1,3)dioxol-5-yl-4-pyridin-2-yl-1H-imidazol-2-yl)benzamide] results in increased expression of IGFBP6 mRNA (PMID 27188386)
- [NOG protein co-treated with entinostat co-treated with the compound co-treated with 4-(5-benzo(1,3)dioxol-5-yl-4-pyridin-2-yl-1H-imidazol-2-yl)benzamide] results in increased expression of IGFBP7 mRNA (PMID 27188386)
- [NOG protein co-treated with mercuric bromide co-treated with the compound co-treated with 4-(5-benzo(1,3)dioxol-5-yl-4-pyridin-2-yl-1H-imidazol-2-yl)benzamide] results in increased expression of IGFBP7 mRNA (PMID 27188386)
- [NOG protein co-treated with Panobinostat co-treated with the compound co-treated with 4-(5-benzo(1,3)dioxol-5-yl-4-pyridin-2-yl-1H-imidazol-2-yl)benzamide] results in increased expression of IGFBP7 mRNA (PMID 27188386)
- [NOG protein co-treated with Phenylmercuric Acetate co-treated with the compound co-treated with 4-(5-benzo(1,3)dioxol-5-yl-4-pyridin-2-yl-1H-imidazol-2-yl)benzamide] results in increased expression of IGFBP7 mRNA (PMID 27188386)
- [NOG protein co-treated with trichostatin A co-treated with the compound co-treated with 4-(5-benzo(1,3)dioxol-5-yl-4-pyridin-2-yl-1H-imidazol-2-yl)benzamide] results in increased expression of IGFBP7 mRNA (PMID 27188386)
- [NOG protein co-treated with Valproic Acid co-treated with the compound co-treated with 4-(5-benzo(1,3)dioxol-5-yl-4-pyridin-2-yl-1H-imidazol-2-yl)benzamide] results in increased expression of IGFBP7 mRNA (PMID 27188386)
- [NOG protein co-treated with entinostat co-treated with the compound co-treated with 4-(5-benzo(1,3)dioxol-5-yl-4-pyridin-2-yl-1H-imidazol-2-yl)benzamide] results in increased expression of IGFBPL1 mRNA (PMID 27188386)
- [NOG protein co-treated with Valproic Acid co-treated with the compound co-treated with 4-(5-benzo(1,3)dioxol-5-yl-4-pyridin-2-yl-1H-imidazol-2-yl)benzamide] results in increased expression of IGFBPL1 mRNA (PMID 27188386)
- [NOG protein co-treated with Phenylmercuric Acetate co-treated with the compound co-treated with 4-(5-benzo(1,3)dioxol-5-yl-4-pyridin-2-yl-1H-imidazol-2-yl)benzamide] results in decreased expression of IGLON5 mRNA (PMID 27188386)
- [NOG protein co-treated with Phenylmercuric Acetate co-treated with the compound co-treated with 4-(5-benzo(1,3)dioxol-5-yl-4-pyridin-2-yl-1H-imidazol-2-yl)benzamide] results in decreased expression of IGSF1 mRNA (PMID 27188386)
- [NOG protein co-treated with Valproic Acid co-treated with the compound co-treated with 4-(5-benzo(1,3)dioxol-5-yl-4-pyridin-2-yl-1H-imidazol-2-yl)benzamide] results in increased expression of IGSF10 mRNA (PMID 27188386)
- [NOG protein co-treated with entinostat co-treated with the compound co-treated with 4-(5-benzo(1,3)dioxol-5-yl-4-pyridin-2-yl-1H-imidazol-2-yl)benzamide] results in decreased expression of IGSF11 mRNA (PMID 27188386)
- [NOG protein co-treated with Phenylmercuric Acetate co-treated with the compound co-treated with 4-(5-benzo(1,3)dioxol-5-yl-4-pyridin-2-yl-1H-imidazol-2-yl)benzamide] results in increased expression of IGSF11 mRNA (PMID 27188386)
- [NOG protein co-treated with Valproic Acid co-treated with the compound co-treated with 4-(5-benzo(1,3)dioxol-5-yl-4-pyridin-2-yl-1H-imidazol-2-yl)benzamide] results in increased expression of IGSF11 mRNA (PMID 27188386)
- [NOG protein co-treated with mercuric bromide co-treated with the compound co-treated with 4-(5-benzo(1,3)dioxol-5-yl-4-pyridin-2-yl-1H-imidazol-2-yl)benzamide] results in decreased expression of IGSF21 mRNA (PMID 27188386)
- [NOG protein co-treated with Panobinostat co-treated with the compound co-treated with 4-(5-benzo(1,3)dioxol-5-yl-4-pyridin-2-yl-1H-imidazol-2-yl)benzamide] results in decreased expression of IGSF21 mRNA (PMID 27188386)
- [NOG protein co-treated with Phenylmercuric Acetate co-treated with the compound co-treated with 4-(5-benzo(1,3)dioxol-5-yl-4-pyridin-2-yl-1H-imidazol-2-yl)benzamide] results in decreased expression of IGSF21 mRNA (PMID 27188386)
- [NOG protein co-treated with Valproic Acid co-treated with the compound co-treated with 4-(5-benzo(1,3)dioxol-5-yl-4-pyridin-2-yl-1H-imidazol-2-yl)benzamide] results in decreased expression of IGSF21 mRNA (PMID 27188386)
- [NOG protein co-treated with Valproic Acid co-treated with the compound co-treated with 4-(5-benzo(1,3)dioxol-5-yl-4-pyridin-2-yl-1H-imidazol-2-yl)benzamide] results in increased expression of IGSF3 mRNA (PMID 27188386)
- [NOG protein co-treated with p-Chloromercuribenzoic Acid co-treated with the compound co-treated with 4-(5-benzo(1,3)dioxol-5-yl-4-pyridin-2-yl-1H-imidazol-2-yl)benzamide] results in decreased expression of IGSF5 mRNA (PMID 27188386)
- [NOG protein co-treated with Phenylmercuric Acetate co-treated with the compound co-treated with 4-(5-benzo(1,3)dioxol-5-yl-4-pyridin-2-yl-1H-imidazol-2-yl)benzamide] results in increased expression of IKBIP mRNA (PMID 27188386)
- [NOG protein co-treated with entinostat co-treated with the compound co-treated with 4-(5-benzo(1,3)dioxol-5-yl-4-pyridin-2-yl-1H-imidazol-2-yl)benzamide] results in decreased expression of IKZF2 mRNA (PMID 27188386)
- [NOG protein co-treated with entinostat co-treated with the compound co-treated with 4-(5-benzo(1,3)dioxol-5-yl-4-pyridin-2-yl-1H-imidazol-2-yl)benzamide] results in increased expression of IL11 mRNA (PMID 27188386)
- [NOG protein co-treated with Phenylmercuric Acetate co-treated with the compound co-treated with 4-(5-benzo(1,3)dioxol-5-yl-4-pyridin-2-yl-1H-imidazol-2-yl)benzamide] results in increased expression of IL11 mRNA (PMID 27188386)
- [NOG protein co-treated with mercuric bromide co-treated with the compound co-treated with 4-(5-benzo(1,3)dioxol-5-yl-4-pyridin-2-yl-1H-imidazol-2-yl)benzamide] results in increased expression of IL13RA1 mRNA (PMID 27188386)
- [NOG protein co-treated with Phenylmercuric Acetate co-treated with the compound co-treated with 4-(5-benzo(1,3)dioxol-5-yl-4-pyridin-2-yl-1H-imidazol-2-yl)benzamide] results in increased expression of IL13RA1 mRNA (PMID 27188386)
- [NOG protein co-treated with trichostatin A co-treated with the compound co-treated with 4-(5-benzo(1,3)dioxol-5-yl-4-pyridin-2-yl-1H-imidazol-2-yl)benzamide] results in increased expression of IL13RA1 mRNA (PMID 27188386)
- [NOG protein co-treated with Valproic Acid co-treated with the compound co-treated with 4-(5-benzo(1,3)dioxol-5-yl-4-pyridin-2-yl-1H-imidazol-2-yl)benzamide] results in increased expression of IL17RA mRNA (PMID 27188386)
- [NOG protein co-treated with belinostat co-treated with the compound co-treated with 4-(5-benzo(1,3)dioxol-5-yl-4-pyridin-2-yl-1H-imidazol-2-yl)benzamide] results in decreased expression of IL17RD mRNA (PMID 27188386)
- [NOG protein co-treated with entinostat co-treated with the compound co-treated with 4-(5-benzo(1,3)dioxol-5-yl-4-pyridin-2-yl-1H-imidazol-2-yl)benzamide] results in decreased expression of IL17RD mRNA (PMID 27188386)
- [NOG protein co-treated with Panobinostat co-treated with the compound co-treated with 4-(5-benzo(1,3)dioxol-5-yl-4-pyridin-2-yl-1H-imidazol-2-yl)benzamide] results in decreased expression of IL17RD mRNA (PMID 27188386)
- [NOG protein co-treated with trichostatin A co-treated with the compound co-treated with 4-(5-benzo(1,3)dioxol-5-yl-4-pyridin-2-yl-1H-imidazol-2-yl)benzamide] results in decreased expression of IL17RD mRNA (PMID 27188386)
- [NOG protein co-treated with Valproic Acid co-treated with the compound co-treated with 4-(5-benzo(1,3)dioxol-5-yl-4-pyridin-2-yl-1H-imidazol-2-yl)benzamide] results in decreased expression of IL17RD mRNA (PMID 27188386)
- the compound inhibits the reaction [Berberine inhibits the reaction [Lipopolysaccharides results in increased expression of IL1B mRNA]] (PMID 40010574)
- the compound inhibits the reaction [Berberine inhibits the reaction [Lipopolysaccharides results in increased expression of IL1B protein]] (PMID 40010574)
- [NOG protein co-treated with Phenylmercuric Acetate co-treated with the compound co-treated with 4-(5-benzo(1,3)dioxol-5-yl-4-pyridin-2-yl-1H-imidazol-2-yl)benzamide] results in increased expression of IL1R1 mRNA (PMID 27188386)
- [NOG protein co-treated with Valproic Acid co-treated with the compound co-treated with 4-(5-benzo(1,3)dioxol-5-yl-4-pyridin-2-yl-1H-imidazol-2-yl)benzamide] results in increased expression of IL1R1 mRNA (PMID 27188386)
- [NOG protein co-treated with mercuric bromide co-treated with the compound co-treated with 4-(5-benzo(1,3)dioxol-5-yl-4-pyridin-2-yl-1H-imidazol-2-yl)benzamide] results in decreased expression of IL1RAP mRNA (PMID 27188386)
- [NOG protein co-treated with Phenylmercuric Acetate co-treated with the compound co-treated with 4-(5-benzo(1,3)dioxol-5-yl-4-pyridin-2-yl-1H-imidazol-2-yl)benzamide] results in decreased expression of IL1RAP mRNA (PMID 27188386)
- [NOG protein co-treated with entinostat co-treated with the compound co-treated with 4-(5-benzo(1,3)dioxol-5-yl-4-pyridin-2-yl-1H-imidazol-2-yl)benzamide] results in decreased expression of IL1RAPL1 mRNA (PMID 27188386)
- [NOG protein co-treated with Panobinostat co-treated with the compound co-treated with 4-(5-benzo(1,3)dioxol-5-yl-4-pyridin-2-yl-1H-imidazol-2-yl)benzamide] results in decreased expression of IL1RAPL1 mRNA (PMID 27188386)
- [NOG protein co-treated with p-Chloromercuribenzoic Acid co-treated with the compound co-treated with 4-(5-benzo(1,3)dioxol-5-yl-4-pyridin-2-yl-1H-imidazol-2-yl)benzamide] results in decreased expression of IL1RAPL1 mRNA (PMID 27188386)
- [NOG protein co-treated with Phenylmercuric Acetate co-treated with the compound co-treated with 4-(5-benzo(1,3)dioxol-5-yl-4-pyridin-2-yl-1H-imidazol-2-yl)benzamide] results in decreased expression of IL1RAPL1 mRNA (PMID 27188386)
- [NOG protein co-treated with trichostatin A co-treated with the compound co-treated with 4-(5-benzo(1,3)dioxol-5-yl-4-pyridin-2-yl-1H-imidazol-2-yl)benzamide] results in decreased expression of IL1RAPL1 mRNA (PMID 27188386)
- [NOG protein co-treated with Valproic Acid co-treated with the compound co-treated with 4-(5-benzo(1,3)dioxol-5-yl-4-pyridin-2-yl-1H-imidazol-2-yl)benzamide] results in decreased expression of IL1RAPL1 mRNA (PMID 27188386)
- [NOG protein co-treated with belinostat co-treated with the compound co-treated with 4-(5-benzo(1,3)dioxol-5-yl-4-pyridin-2-yl-1H-imidazol-2-yl)benzamide] results in increased expression of IL20RB mRNA (PMID 27188386)
- [NOG protein co-treated with entinostat co-treated with the compound co-treated with 4-(5-benzo(1,3)dioxol-5-yl-4-pyridin-2-yl-1H-imidazol-2-yl)benzamide] results in increased expression of IL20RB mRNA (PMID 27188386)
- [NOG protein co-treated with Panobinostat co-treated with the compound co-treated with 4-(5-benzo(1,3)dioxol-5-yl-4-pyridin-2-yl-1H-imidazol-2-yl)benzamide] results in increased expression of IL20RB mRNA (PMID 27188386)
- [NOG protein co-treated with Valproic Acid co-treated with the compound co-treated with 4-(5-benzo(1,3)dioxol-5-yl-4-pyridin-2-yl-1H-imidazol-2-yl)benzamide] results in increased expression of IL20RB mRNA (PMID 27188386)
- [NOG protein co-treated with Vorinostat co-treated with the compound co-treated with 4-(5-benzo(1,3)dioxol-5-yl-4-pyridin-2-yl-1H-imidazol-2-yl)benzamide] results in increased expression of IL20RB mRNA (PMID 27188386)
- [NOG protein co-treated with entinostat co-treated with the compound co-treated with 4-(5-benzo(1,3)dioxol-5-yl-4-pyridin-2-yl-1H-imidazol-2-yl)benzamide] results in increased expression of IL27RA mRNA (PMID 27188386)
- [NOG protein co-treated with Panobinostat co-treated with the compound co-treated with 4-(5-benzo(1,3)dioxol-5-yl-4-pyridin-2-yl-1H-imidazol-2-yl)benzamide] results in increased expression of IL27RA mRNA (PMID 27188386)
- [NOG protein co-treated with trichostatin A co-treated with the compound co-treated with 4-(5-benzo(1,3)dioxol-5-yl-4-pyridin-2-yl-1H-imidazol-2-yl)benzamide] results in increased expression of IL27RA mRNA (PMID 27188386)
- the compound inhibits the reaction [Berberine inhibits the reaction [Lipopolysaccharides results in increased expression of IL6 mRNA]] (PMID 40010574)
- the compound inhibits the reaction [Berberine inhibits the reaction [Lipopolysaccharides results in increased expression of IL6 protein]] (PMID 40010574)
- the compound inhibits the reaction [gastrodin inhibits the reaction [Oleic Acid results in increased expression of IL6 mRNA]] (PMID 26634892)
- [NOG protein co-treated with Phenylmercuric Acetate co-treated with the compound co-treated with 4-(5-benzo(1,3)dioxol-5-yl-4-pyridin-2-yl-1H-imidazol-2-yl)benzamide] results in increased expression of IL6 mRNA (PMID 27188386)
- [NOG protein co-treated with Valproic Acid co-treated with the compound co-treated with 4-(5-benzo(1,3)dioxol-5-yl-4-pyridin-2-yl-1H-imidazol-2-yl)benzamide] results in increased expression of IL6 mRNA (PMID 27188386)
- [NOG protein co-treated with entinostat co-treated with the compound co-treated with 4-(5-benzo(1,3)dioxol-5-yl-4-pyridin-2-yl-1H-imidazol-2-yl)benzamide] results in increased expression of IL6R mRNA (PMID 27188386)
- [NOG protein co-treated with mercuric bromide co-treated with the compound co-treated with 4-(5-benzo(1,3)dioxol-5-yl-4-pyridin-2-yl-1H-imidazol-2-yl)benzamide] results in increased expression of IL6R mRNA (PMID 27188386)
- [NOG protein co-treated with Phenylmercuric Acetate co-treated with the compound co-treated with 4-(5-benzo(1,3)dioxol-5-yl-4-pyridin-2-yl-1H-imidazol-2-yl)benzamide] results in increased expression of IL6R mRNA (PMID 27188386)
- [NOG protein co-treated with Phenylmercuric Acetate co-treated with the compound co-treated with 4-(5-benzo(1,3)dioxol-5-yl-4-pyridin-2-yl-1H-imidazol-2-yl)benzamide] results in increased expression of IL6ST mRNA (PMID 27188386)
- [NOG protein co-treated with entinostat co-treated with the compound co-treated with 4-(5-benzo(1,3)dioxol-5-yl-4-pyridin-2-yl-1H-imidazol-2-yl)benzamide] results in decreased expression of ILDR2 mRNA (PMID 27188386)
- [NOG protein co-treated with trichostatin A co-treated with the compound co-treated with 4-(5-benzo(1,3)dioxol-5-yl-4-pyridin-2-yl-1H-imidazol-2-yl)benzamide] results in decreased expression of ILDR2 mRNA (PMID 27188386)
- [NOG protein co-treated with Valproic Acid co-treated with the compound co-treated with 4-(5-benzo(1,3)dioxol-5-yl-4-pyridin-2-yl-1H-imidazol-2-yl)benzamide] results in decreased expression of ILDR2 mRNA (PMID 27188386)
- [NOG protein co-treated with methylmercuric chloride co-treated with the compound co-treated with 4-(5-benzo(1,3)dioxol-5-yl-4-pyridin-2-yl-1H-imidazol-2-yl)benzamide] results in increased expression of ILF3 mRNA (PMID 27188386)
- [NOG protein co-treated with trichostatin A co-treated with the compound co-treated with 4-(5-benzo(1,3)dioxol-5-yl-4-pyridin-2-yl-1H-imidazol-2-yl)benzamide] results in decreased expression of ILF3 mRNA (PMID 27188386)
- [NOG protein co-treated with trichostatin A co-treated with the compound co-treated with 4-(5-benzo(1,3)dioxol-5-yl-4-pyridin-2-yl-1H-imidazol-2-yl)benzamide] results in decreased expression of IMMP1L mRNA (PMID 27188386)
- [NOG protein co-treated with Valproic Acid co-treated with the compound co-treated with 4-(5-benzo(1,3)dioxol-5-yl-4-pyridin-2-yl-1H-imidazol-2-yl)benzamide] results in increased expression of IMP4 mRNA (PMID 27188386)
- [NOG protein co-treated with Phenylmercuric Acetate co-treated with the compound co-treated with 4-(5-benzo(1,3)dioxol-5-yl-4-pyridin-2-yl-1H-imidazol-2-yl)benzamide] results in decreased expression of IMPDH2 mRNA (PMID 27188386)
- [NOG protein co-treated with Valproic Acid co-treated with the compound co-treated with 4-(5-benzo(1,3)dioxol-5-yl-4-pyridin-2-yl-1H-imidazol-2-yl)benzamide] results in increased expression of IMPG1 mRNA (PMID 27188386)
- [NOG protein co-treated with Phenylmercuric Acetate co-treated with the compound co-treated with 4-(5-benzo(1,3)dioxol-5-yl-4-pyridin-2-yl-1H-imidazol-2-yl)benzamide] results in increased expression of INAFM2 mRNA (PMID 27188386)
- [NOG protein co-treated with Valproic Acid co-treated with the compound co-treated with 4-(5-benzo(1,3)dioxol-5-yl-4-pyridin-2-yl-1H-imidazol-2-yl)benzamide] results in increased expression of INAFM2 mRNA (PMID 27188386)
- [NOG protein co-treated with trichostatin A co-treated with the compound co-treated with 4-(5-benzo(1,3)dioxol-5-yl-4-pyridin-2-yl-1H-imidazol-2-yl)benzamide] results in decreased expression of INAVA mRNA (PMID 27188386)
- [NOG protein co-treated with Valproic Acid co-treated with the compound co-treated with 4-(5-benzo(1,3)dioxol-5-yl-4-pyridin-2-yl-1H-imidazol-2-yl)benzamide] results in decreased expression of INAVA mRNA (PMID 27188386)
- [NOG protein co-treated with entinostat co-treated with the compound co-treated with 4-(5-benzo(1,3)dioxol-5-yl-4-pyridin-2-yl-1H-imidazol-2-yl)benzamide] results in increased expression of INF2 mRNA (PMID 27188386)
- [NOG protein co-treated with mercuric bromide co-treated with the compound co-treated with 4-(5-benzo(1,3)dioxol-5-yl-4-pyridin-2-yl-1H-imidazol-2-yl)benzamide] results in increased expression of INF2 mRNA (PMID 27188386)
- [NOG protein co-treated with Panobinostat co-treated with the compound co-treated with 4-(5-benzo(1,3)dioxol-5-yl-4-pyridin-2-yl-1H-imidazol-2-yl)benzamide] results in increased expression of INF2 mRNA (PMID 27188386)
- [NOG protein co-treated with Phenylmercuric Acetate co-treated with the compound co-treated with 4-(5-benzo(1,3)dioxol-5-yl-4-pyridin-2-yl-1H-imidazol-2-yl)benzamide] results in increased expression of INF2 mRNA (PMID 27188386)
- [NOG protein co-treated with Valproic Acid co-treated with the compound co-treated with 4-(5-benzo(1,3)dioxol-5-yl-4-pyridin-2-yl-1H-imidazol-2-yl)benzamide] results in increased expression of INF2 mRNA (PMID 27188386)
- [NOG protein co-treated with p-Chloromercuribenzoic Acid co-treated with the compound co-treated with 4-(5-benzo(1,3)dioxol-5-yl-4-pyridin-2-yl-1H-imidazol-2-yl)benzamide] results in decreased expression of ING3 mRNA (PMID 27188386)
- [NOG protein co-treated with trichostatin A co-treated with the compound co-treated with 4-(5-benzo(1,3)dioxol-5-yl-4-pyridin-2-yl-1H-imidazol-2-yl)benzamide] results in decreased expression of ING4 mRNA (PMID 27188386)
- [NOG protein co-treated with Valproic Acid co-treated with the compound co-treated with 4-(5-benzo(1,3)dioxol-5-yl-4-pyridin-2-yl-1H-imidazol-2-yl)benzamide] results in decreased expression of ING4 mRNA (PMID 27188386)
- [NOG protein co-treated with Valproic Acid co-treated with the compound co-treated with 4-(5-benzo(1,3)dioxol-5-yl-4-pyridin-2-yl-1H-imidazol-2-yl)benzamide] results in decreased expression of ING5 mRNA (PMID 27188386)
- [NOG protein co-treated with belinostat co-treated with the compound co-treated with 4-(5-benzo(1,3)dioxol-5-yl-4-pyridin-2-yl-1H-imidazol-2-yl)benzamide] results in increased expression of INHBA mRNA (PMID 27188386)
- [NOG protein co-treated with entinostat co-treated with the compound co-treated with 4-(5-benzo(1,3)dioxol-5-yl-4-pyridin-2-yl-1H-imidazol-2-yl)benzamide] results in increased expression of INHBA mRNA (PMID 27188386)
- [NOG protein co-treated with Phenylmercuric Acetate co-treated with the compound co-treated with 4-(5-benzo(1,3)dioxol-5-yl-4-pyridin-2-yl-1H-imidazol-2-yl)benzamide] results in increased expression of INHBA mRNA (PMID 27188386)
- [NOG protein co-treated with Valproic Acid co-treated with the compound co-treated with 4-(5-benzo(1,3)dioxol-5-yl-4-pyridin-2-yl-1H-imidazol-2-yl)benzamide] results in increased expression of INHBA mRNA (PMID 27188386)
- [NOG protein co-treated with entinostat co-treated with the compound co-treated with 4-(5-benzo(1,3)dioxol-5-yl-4-pyridin-2-yl-1H-imidazol-2-yl)benzamide] results in increased expression of INHBE mRNA (PMID 27188386)
- [NOG protein co-treated with mercuric bromide co-treated with the compound co-treated with 4-(5-benzo(1,3)dioxol-5-yl-4-pyridin-2-yl-1H-imidazol-2-yl)benzamide] results in increased expression of INHBE mRNA (PMID 27188386)
- [NOG protein co-treated with Panobinostat co-treated with the compound co-treated with 4-(5-benzo(1,3)dioxol-5-yl-4-pyridin-2-yl-1H-imidazol-2-yl)benzamide] results in increased expression of INHBE mRNA (PMID 27188386)
- [NOG protein co-treated with p-Chloromercuribenzoic Acid co-treated with the compound co-treated with 4-(5-benzo(1,3)dioxol-5-yl-4-pyridin-2-yl-1H-imidazol-2-yl)benzamide] results in increased expression of INHBE mRNA (PMID 27188386)
- [NOG protein co-treated with Phenylmercuric Acetate co-treated with the compound co-treated with 4-(5-benzo(1,3)dioxol-5-yl-4-pyridin-2-yl-1H-imidazol-2-yl)benzamide] results in increased expression of INHBE mRNA (PMID 27188386)
- [NOG protein co-treated with Phenylmercuric Acetate co-treated with the compound co-treated with 4-(5-benzo(1,3)dioxol-5-yl-4-pyridin-2-yl-1H-imidazol-2-yl)benzamide] results in decreased expression of INMT mRNA (PMID 27188386)
- [NOG protein co-treated with Valproic Acid co-treated with the compound co-treated with 4-(5-benzo(1,3)dioxol-5-yl-4-pyridin-2-yl-1H-imidazol-2-yl)benzamide] results in decreased expression of INMT mRNA (PMID 27188386)
- [NOG protein co-treated with mercuric bromide co-treated with the compound co-treated with 4-(5-benzo(1,3)dioxol-5-yl-4-pyridin-2-yl-1H-imidazol-2-yl)benzamide] results in decreased expression of INO80D mRNA (PMID 27188386)
- [NOG protein co-treated with Phenylmercuric Acetate co-treated with the compound co-treated with 4-(5-benzo(1,3)dioxol-5-yl-4-pyridin-2-yl-1H-imidazol-2-yl)benzamide] results in decreased expression of INO80D mRNA (PMID 27188386)
- [NOG protein co-treated with Phenylmercuric Acetate co-treated with the compound co-treated with 4-(5-benzo(1,3)dioxol-5-yl-4-pyridin-2-yl-1H-imidazol-2-yl)benzamide] results in increased expression of INPP1 mRNA (PMID 27188386)
- [NOG protein co-treated with Panobinostat co-treated with the compound co-treated with 4-(5-benzo(1,3)dioxol-5-yl-4-pyridin-2-yl-1H-imidazol-2-yl)benzamide] results in increased expression of INPP4B mRNA (PMID 27188386)
- [NOG protein co-treated with Phenylmercuric Acetate co-treated with the compound co-treated with 4-(5-benzo(1,3)dioxol-5-yl-4-pyridin-2-yl-1H-imidazol-2-yl)benzamide] results in increased expression of INPP4B mRNA (PMID 27188386)
- [NOG protein co-treated with trichostatin A co-treated with the compound co-treated with 4-(5-benzo(1,3)dioxol-5-yl-4-pyridin-2-yl-1H-imidazol-2-yl)benzamide] results in increased expression of INPP4B mRNA (PMID 27188386)
- [NOG protein co-treated with Valproic Acid co-treated with the compound co-treated with 4-(5-benzo(1,3)dioxol-5-yl-4-pyridin-2-yl-1H-imidazol-2-yl)benzamide] results in increased expression of INPP4B mRNA (PMID 27188386)
- [NOG protein co-treated with Vorinostat co-treated with the compound co-treated with 4-(5-benzo(1,3)dioxol-5-yl-4-pyridin-2-yl-1H-imidazol-2-yl)benzamide] results in increased expression of INPP4B mRNA (PMID 27188386)
- [NOG protein co-treated with entinostat co-treated with the compound co-treated with 4-(5-benzo(1,3)dioxol-5-yl-4-pyridin-2-yl-1H-imidazol-2-yl)benzamide] results in increased expression of INPP5D mRNA (PMID 27188386)
- [NOG protein co-treated with mercuric bromide co-treated with the compound co-treated with 4-(5-benzo(1,3)dioxol-5-yl-4-pyridin-2-yl-1H-imidazol-2-yl)benzamide] results in increased expression of INPP5D mRNA (PMID 27188386)
- [NOG protein co-treated with methylmercuric chloride co-treated with the compound co-treated with 4-(5-benzo(1,3)dioxol-5-yl-4-pyridin-2-yl-1H-imidazol-2-yl)benzamide] results in increased expression of INPP5D mRNA (PMID 27188386)
- [NOG protein co-treated with Panobinostat co-treated with the compound co-treated with 4-(5-benzo(1,3)dioxol-5-yl-4-pyridin-2-yl-1H-imidazol-2-yl)benzamide] results in increased expression of INPP5D mRNA (PMID 27188386)

Compound: dorsomorphin (MeSH C516138)
